Organism: Bordetella petrii (strain ATCC BAA-461 / DSM 12804 / CCUG 43448 / CIP 107267 / Se-1111R)

Sub-pathway: L-serine from 3-phospho-D-glycerate
Step 2 of 3: Phosphoserine aminotransferase, gene serC (Bpet1884), UniProt A9IJI3, EC 2.6.1.52
  O-phospho-L-serine + 2-oxoglutarate = 3-phosphooxypyruvate + L-glutamate [RHEA:14329]
  4-(phosphooxy)-L-threonine + 2-oxoglutarate = (R)-3-hydroxy-2-oxo-4-phosphooxybutanoate + L-glutamate [RHEA:16573]
  Cofactors: pyridoxal 5'-phosphate
  Location: Cytoplasm
  Evidence for the pathway: by sequence model

Pathway: L-serine biosynthesis (amino-acid biosynthesis) in Bordetella petrii (strain ATCC BAA-461 / DSM 12804 / CCUG 43448 / CIP 107267 / Se-1111R).
